Steroid hormone biosynthesis in Bos taurus (Bovine)

Class: Steroid hormone biosynthesis

Member: Cytochrome P450 11B1, mitochondrial, gene CYP11B1, UniProt P15150, EC 1.14.15.4, 1.14.15.5
  a steroid + 2 reduced [adrenodoxin] + O2 + 2 H(+) => an 11beta-hydroxysteroid + 2 oxidized [adrenodoxin] + H2O [RHEA:15629] PMID:3821110
  11-deoxycortisol + 2 reduced [adrenodoxin] + O2 + 2 H(+) => cortisol + 2 oxidized [adrenodoxin] + H2O [RHEA:46100]
  21-hydroxyprogesterone + 2 reduced [adrenodoxin] + O2 + 2 H(+) => corticosterone + 2 oxidized [adrenodoxin] + H2O [RHEA:46104] PMID:3821110
  corticosterone + 2 reduced [adrenodoxin] + O2 + 2 H(+) => 18-hydroxycorticosterone + 2 oxidized [adrenodoxin] + H2O [RHEA:11872] PMID:10491169
  18-hydroxycorticosterone + 2 reduced [adrenodoxin] + O2 + 2 H(+) => aldosterone + 2 oxidized [adrenodoxin] + 2 H2O [RHEA:50792] PMID:10491169
  21-hydroxyprogesterone + 2 reduced [adrenodoxin] + O2 + 2 H(+) => 19-hydroxy-11-deoxycorticosterone + 2 oxidized [adrenodoxin] + H2O [RHEA:76155] PMID:3821110
  19-hydroxy-11-deoxycorticosterone + 2 reduced [adrenodoxin] + O2 + 2 H(+) => 19-oxo-11-deoxycorticosterone + 2 oxidized [adrenodoxin] + 2 H2O [RHEA:76439] PMID:3821110
  Cofactors: heme
  Location: Mitochondrion inner membrane; Peripheral membrane protein
  Function: A cytochrome P450 monooxygenase that catalyzes the biosynthesis of aldosterone and other adrenal corticoids. Differing from other species (such as human, rat and mice), it is able to catalyze three sequential oxidative reactions of 11-deoxycorticosterone (21-hydroxyprogesterone), namely 11-beta hydroxylation, followed by two successive oxidations at C18 yielding 18-hydroxy and then 18-oxo intermediates, and ending with the formation of aldosterone (Probable). Steroid 11beta, 18- and 19-hydroxylase (Probable). Mechanistically, uses molecular oxygen inserting one oxygen atom into a substrate and reducing the second into a water molecule. Two electrons are provided by NADPH via a two-protein mitochondrial transfer system comprising flavoprotein FDXR (adrenodoxin/ferredoxin reductase) and nonheme iron-sulfur protein FDX1 or FDX2 (adrenodoxin/ferredoxin) (Probable).
  Evidence for the pathway: by similarity
Member: Steroid 17-alpha-hydroxylase/17,20 lyase, gene CYP17A1, UniProt P05185, EC 1.14.14.19, 1.14.14.32
  a C21-steroid + reduced [NADPH--hemoprotein reductase] + O2 => a 17alpha-hydroxy-C21-steroid + oxidized [NADPH--hemoprotein reductase] + H2O + H(+) [RHEA:65760]
  progesterone + reduced [NADPH--hemoprotein reductase] + O2 => 17alpha-hydroxyprogesterone + oxidized [NADPH--hemoprotein reductase] + H2O + H(+) [RHEA:46308]
  pregnenolone + reduced [NADPH--hemoprotein reductase] + O2 => 17alpha-hydroxypregnenolone + oxidized [NADPH--hemoprotein reductase] + H2O + H(+) [RHEA:50236]
  17alpha-hydroxyprogesterone + reduced [NADPH--hemoprotein reductase] + O2 => androst-4-ene-3,17-dione + acetate + oxidized [NADPH--hemoprotein reductase] + H2O + 2 H(+) [RHEA:14753]
  17alpha-hydroxyprogesterone + reduced [NADPH--hemoprotein reductase] + O2 => 16alpha,17alpha-dihydroxyprogesterone + oxidized [NADPH--hemoprotein reductase] + H2O + H(+) [RHEA:53216]
  16alpha,17alpha-dihydroxyprogesterone + reduced [NADPH--hemoprotein reductase] + O2 => 6beta,16alpha,17alpha-trihydroxyprogesterone + oxidized [NADPH--hemoprotein reductase] + H2O + H(+) [RHEA:53220]
  17alpha-hydroxypregnenolone + reduced [NADPH--hemoprotein reductase] + O2 => 3beta-hydroxyandrost-5-en-17-one + acetate + oxidized [NADPH--hemoprotein reductase] + H2O + 2 H(+) [RHEA:50244]
  16alpha,17alpha-dihydroxypregnenolone + reduced [NADPH--hemoprotein reductase] + O2 => 3beta,16alpha-dihydroxy-androst-5-en-17-one + acetate + oxidized [NADPH--hemoprotein reductase] + H2O + 2 H(+) [RHEA:53224]
  3beta-hydroxyandrost-5-en-17-one + reduced [NADPH--hemoprotein reductase] + O2 => 3beta,16alpha-dihydroxy-androst-5-en-17-one + oxidized [NADPH--hemoprotein reductase] + H2O + H(+) [RHEA:47220]
  androst-4-ene-3,17-dione + reduced [NADPH--hemoprotein reductase] + O2 => 16alpha-hydroxyandrost-4-ene-3,17-dione + oxidized [NADPH--hemoprotein reductase] + H2O + H(+) [RHEA:53228]
  Cofactors: heme
  Regulation: Regulated predominantly by intracellular cAMP levels. The 17,20-lyase activity is stimulated by cytochrome b5, which acts as an allosteric effector increasing the Vmax of the lyase activity.
  Location: Endoplasmic reticulum membrane. Microsome membrane
  Function: A cytochrome P450 monooxygenase involved in corticoid and androgen biosynthesis. Catalyzes 17-alpha hydroxylation of C21 steroids, which is common for both pathways. A second oxidative step, required only for androgen synthesis, involves an acyl-carbon cleavage. The 17-alpha hydroxy intermediates, as part of adrenal glucocorticoids biosynthesis pathway, are precursors of cortisol. Hydroxylates steroid hormones, pregnenolone and progesterone to form 17-alpha hydroxy metabolites, followed by the cleavage of the C17-C20 bond to form C19 steroids, dehydroepiandrosterone (DHEA) and androstenedione. Has 16-alpha hydroxylase activity. Catalyzes 16-alpha hydroxylation of 17-alpha hydroxy pregnenolone, followed by the cleavage of the C17-C20 bond to form 16-alpha-hydroxy DHEA. Also 16-alpha hydroxylates androgens, relevant for estriol synthesis. Mechanistically, uses molecular oxygen inserting one oxygen atom into a substrate, and reducing the second into a water molecule, with two electrons provided by NADPH via cytochrome P450 reductase (CPR; NADPH-ferrihemoprotein reductase).
  Evidence for the pathway: by similarity
Member: Aromatase, gene CYP19A1, UniProt P46194, EC 1.14.14.14
  testosterone + 3 reduced [NADPH--hemoprotein reductase] + 3 O2 => 17beta-estradiol + formate + 3 oxidized [NADPH--hemoprotein reductase] + 4 H2O + 4 H(+) [RHEA:38191]
  androst-4-ene-3,17-dione + 3 reduced [NADPH--hemoprotein reductase] + 3 O2 => estrone + formate + 3 oxidized [NADPH--hemoprotein reductase] + 4 H2O + 4 H(+) [RHEA:38195]
  androst-4-ene-3,17-dione + reduced [NADPH--hemoprotein reductase] + O2 => 19-hydroxyandrost-4-ene-3,17-dione + oxidized [NADPH--hemoprotein reductase] + H2O + H(+) [RHEA:38199]
  19-hydroxyandrost-4-ene-3,17-dione + reduced [NADPH--hemoprotein reductase] + O2 => 19-oxo-androst-4-ene-3,17-dione + oxidized [NADPH--hemoprotein reductase] + 2 H2O + H(+) [RHEA:38203]
  19-oxo-androst-4-ene-3,17-dione + reduced [NADPH--hemoprotein reductase] + O2 => estrone + formate + oxidized [NADPH--hemoprotein reductase] + H2O + 2 H(+) [RHEA:38207]
  estrone + reduced [NADPH--hemoprotein reductase] + O2 => 2-hydroxyestrone + oxidized [NADPH--hemoprotein reductase] + H2O + H(+) [RHEA:47208]
  17beta-hydroxy-5alpha-androstan-3-one + reduced [NADPH--hemoprotein reductase] + O2 => 17beta,19-dihydroxy-3-oxo-5alpha-androstanone + oxidized [NADPH--hemoprotein reductase] + H2O + H(+) [RHEA:53200]
  17beta,19-dihydroxy-3-oxo-5alpha-androstanone + reduced [NADPH--hemoprotein reductase] + O2 => 17beta-hydroxy-3,19-dioxo-5alpha-androstanone + oxidized [NADPH--hemoprotein reductase] + 2 H2O + H(+) [RHEA:53204]
  17beta-hydroxy-3,19-dioxo-5alpha-androstanone + reduced [NADPH--hemoprotein reductase] + O2 => 17beta-hydroxy-3-oxo-19-nor-5alpha-androst-1-ene + formate + oxidized [NADPH--hemoprotein reductase] + H2O + 2 H(+) [RHEA:53276]
  Cofactors: heme
  Location: Endoplasmic reticulum membrane; Multi-pass membrane protein. Microsome membrane; Multi-pass membrane protein
  Function: A cytochrome P450 monooxygenase that catalyzes the conversion of C19 androgens, androst-4-ene-3,17-dione (androstenedione) and testosterone to the C18 estrogens, estrone and estradiol, respectively. Catalyzes three successive oxidations of C19 androgens: two conventional oxidations at C19 yielding 19-hydroxy and 19-oxo/19-aldehyde derivatives, followed by a third oxidative aromatization step that involves C1-beta hydrogen abstraction combined with cleavage of the C10-C19 bond to yield a phenolic A ring and formic acid. Alternatively, the third oxidative reaction yields a 19-norsteroid and formic acid. Converts dihydrotestosterone to delta1,10-dehydro 19-nordihydrotestosterone and may play a role in homeostasis of this potent androgen. Also displays 2-hydroxylase activity toward estrone. Mechanistically, uses molecular oxygen inserting one oxygen atom into a substrate, and reducing the second into a water molecule, with two electrons provided by NADPH via cytochrome P450 reductase (CPR; NADPH-ferrihemoprotein reductase).
  Evidence for the pathway: by similarity
